Equation: toluene + NADH + O2 + H(+) = 2-hydroxytoluene + NAD(+) + H2O
Left side:
- toluene: CHEBI:17578; formula C7H8, charge 0; SMILES Cc1ccccc1
- NADH [NADH(2−)]: CHEBI:57945; formula C21H27N7O14P2, charge -2; SMILES NC(=O)C1=CN([C@@H]2O[C@H](COP(=O)([O-])OP(=O)([O-])OC[C@H]3O[C@@H](n4cnc5c(N)ncnc54)[C@H](O)[C@@H]3O)[C@@H](O)[C@H]2O)C=CC1
- O2 [dioxygen]: CHEBI:15379; formula O2, charge 0; SMILES O=O
- H(+) [hydron]: CHEBI:15378; formula H, charge 1; SMILES [H+]
Right side:
- 2-hydroxytoluene [o-cresol]: CHEBI:28054; formula C7H8O, charge 0; SMILES Cc1ccccc1O
- NAD(+) [NAD(1−)]: CHEBI:57540; formula C21H26N7O14P2, charge -1; SMILES NC(=O)c1ccc[n+]([C@@H]2O[C@H](COP(=O)([O-])OP(=O)([O-])OC[C@H]3O[C@@H](n4cnc5c(N)ncnc54)[C@H](O)[C@@H]3O)[C@@H](O)[C@H]2O)c1
- H2O [water]: CHEBI:15377; formula H2O, charge 0; SMILES O
Reaction SMILES (left to right): CC1=CC=CC=C1.NC(=O)C1=CN([C@@H]2O[C@H](COP(=O)([O-])OP(=O)([O-])OC[C@H]3O[C@@H](N4C=NC5=C4N=CN=C5N)[C@H](O)[C@@H]3O)[C@@H](O)[C@H]2O)C=CC1.O=O.[H+]>>CC1=C(O)C=CC=C1.NC(=O)C1=CC=C[N+]([C@@H]2O[C@H](COP(=O)([O-])OP(=O)([O-])OC[C@H]3O[C@@H](N4C=NC5=C4N=CN=C5N)[C@H](O)[C@@H]3O)[C@@H](O)[C@H]2O)=C1.[H]O[H]
Status: approved, chemically balanced.

Literature: PMID:11751810, PMID:9925593, PMID:7578004

Enzyme classification: EC 1.14.13.243, toluene 2-monooxygenase
Gene Ontology function: GO:0018644 toluene 2-monooxygenase activity
Cross-references: MetaCyc TOLUENE-2-MONOOXYGENASE-RXN
Rhea entry RHEA:20349.
